Functional analysis of genes differentially expressed in response to L-lactate after 1 h
L-Lactate Regulates the Expression of Synaptic Plasticity and Neuroprotection Genes in Cortical Neurons: A Transcriptome Analysis. Michael B. Margineanu, et al. Front Mol Neurosci. 2018;11:375. PMC6191511, FIGURE 1

Functional analysis of genes differentially expressed in response to L-lactate after 1 h. (A) GO plots showing enrichment of biological processes and molecular functions for the genes differentially expressed after 1 h stimulation with L-lactate (135 genes, q-value < 0.1, three biological replicates, n = 3 independent cultures). Statistical significance for the enriched terms is based on the multiple testing-corrected p-value, which is color-coded. The number of genes associated with each respective term is indicated by the dot size. (B) A detailed KEGG graph of the MAPK signaling pathway with genes modulated by L-lactate at 1 h highlighted in green indicating that they are up-regulated. Dusp10 and Gadd45g are not indicated on the pathway map. Genes highlighted in red are genes down-regulated in the co-treatment condition with MK801 and L-lactate. (C) Bar plot showing fold enrichment of specific transcription factor binding sites in the promoters of genes modulated by L-lactate at 1 h (FDR < 0.001). Z-score is the main enrichment indicator and is obtained by dividing the rate of occurrence of a TFBS in the target set of genes to the expected rate estimated from the pre-computed background. The Fisher score is calculated as the negative natural logarithm of the one-tailed Fisher exact probability.

Automatic matches of the figure's words to Homo sapiens gene names (unchecked): MAPT, MECOM, TRA, MAX, CA14, MAPK7, SRF, MYCN, CREB1, TH, MAK, NFKB1
